# Halopredone acetate (JAN/USAN)
KEGG drug D01743
Also called: Haloart (TN)

Properties
* Formula: C25H29BrF2O7
* Exact mass: 558.1065
* Mol weight: 559.39

Efficacy
* Anti-inflammatory (topical), Glucocorticoid receptor partial agonist

Targets
* NR3C1 (GR)

Pathways of the targets
* Neuroactive ligand-receptor interaction (hsa04080)

Classification
* Target-based classification of drugs > Nuclear receptors > Estrogen like receptors > 3-Ketosteroid receptor > NR3C1 (GR)

Comment
* Adrenal cortex hormone
* Chemical structure group: DG01376

Cross-references
* CAS: 57781-14-3
* PubChem: 7848806
* LigandBox: D01743
* NIKKAJI: J11.144I
